Text mining of the figure suggests these Homo sapiens genes: IRS1, TLR4, MYD88, IL1B, TGFBR2, SMAD3

Caption: Proposed effects of P gingivalis on hepatic cells. Once the bacteria reache the liver, its invasion into hepatocytes is triggered by the P gingivalis induced‐impaired function of the lysosome‐autophagosome complex (LC3‐/LAMP2+). P gingivalis outer‐membrane vesicles can be released into the cytoplasm and reduce the conversion of phospho‐GSK3 (inactive form) into GSK3 (active form), subsequently inhibiting the glycogenesis mediated by the Insulin/IRS‐1 receptor signaling pathway. In parallel, P gingivalis‐derived LPS triggers TLR‐4 signaling cascade that increases transcription of pro‐inflammatory genes, such as TNF‐ α and IL‐1β. The released inactive pro‐IL‐1β can be converted into active IL‐1β, given that P gingivalis‐derived LPS also up‐regulates the inflammasome complex formed by NLRP3 and Caspase‐1. A boost in the concentration of pro‐inflammatory cytokines in the hepatic milieu removes HSCs from their quiescent state. Further, HSCs can also be activated by the release of galectin‐3 (Gal‐3) and TGF‐β1 by hepatocytes and Mac2+ Kupffer cells upon LPS exposure. Subsequently, the TGF‐β1/TGFβR2 downstream cascade in activated HSCs up‐regulates the transcription of α‐SMA which is responsible for HSC differentiation into myofibroblasts. This figure was created using BioRender
Paper: Periodontitis, chronic liver diseases, and the emerging oral‐gut‐liver axis. Emmanuel Albuquerque‐Souza, et al. Periodontol 2000. 2022 Jun;89(1):125-141. PMC9314012, F2
Pathway figure: Periodontitis, chronic liver diseases, and the emerging oral‐gut‐liver axis
